Therapeutic effects of Sweroside in MIRI and DN
Sweroside: unveiling broad therapeutic potential—from mechanistic insights to clinical potential. Liu Peng, et al. Front Pharmacol. 2025;16(NA). PMC12339515, F6

Therapeutic effects of Sweroside in MIRI and DN. In myocardial ischemia-reperfusion injury (MIRI), Sweroside activates the Nrf2 signaling pathway to promote antioxidant enzyme expression and reduce pro-inflammatory factor release. In diabetic nephropathy (DN), it activates the Akt/BAD signaling pathway, modulates Bcl-2 family proteins, Nephrin, and Podocin expression, and decreases pro-inflammatory factor release, offering therapeutic benefits

Possible Homo sapiens genes, matched automatically to the figure's text: NLRP3, KEAP1, VCAM1, SIRT1, BAX, BAD
